MNXR94855: 3 aminobutyrate transport in via proton symport

Reaction: PMF [side 1] + 3-aminobutanoate [side 1] = PMF [side 2] + 3-aminobutanoate [side 2]
Mass and charge balanced. Transport between compartments.

The same reaction in each source database:
- BiGG 3AMBAt2 (3 aminobutyrate transport in via proton symport): H+ [cytosol] + 3 aminobutanoic acid C4H9NO2 [cytosol] = H+ [extracellular] + 3 aminobutanoic acid C4H9NO2 [extracellular]
- ModelSEED rxn05475 (3-aminobutyrate transport in via proton symport; 3AMBAt2): H+ [outside] + 3-aminobutanoic acid [outside] = H+ [inside] + 3-aminobutanoic acid [inside]
